Pathway figure: Working model for the role of ZAT6 in regulating Cd accumulation and tolerance
Paper: Zinc-Finger Transcription Factor ZAT6 Positively Regulates Cadmium Tolerance through the Glutathione-Dependent Pathway in Arabidopsis. Jian Chen, et al. Plant Physiol. 2016 May;171(1):707-719. PMC4854688, Figure 9

Caption: Working model for the role of ZAT6 in regulating Cd accumulation and tolerance. Cd stress quickly induces the expression of ZAT6, which directly binds to the promoter of GSH1 and actives its expression, thereby triggering Cd-activated synthesis, which results in enhanced Cd accumulation and tolerance.
